Ligand: [3H]thiamine
Type: synthetic organic

Targets:
- Thiamine transporter 1 [SLC19A2] (non-selective; human; PMID 10542220)
- Thiamine transporter 2 [SLC19A3] (non-selective; human; PMID 11731220)